α-tocopherol degradation

Source: MetaCyc pathway diagram

Identifier: PWY-6377

Processes:
1. α-tocopherol + H+ + O2 + NADPH => H2O + 13'-hydroxy-α-tocopherol + NADP+
   catalysed by: CYP4F2
2. 13'-hydroxy-α-tocopherol => 5'-α-carboxylmethylbutylhydroxychroman
3. 5'-α-carboxylmethylbutylhydroxychroman => α-carboxyethylhydroxychroman
